Pathway: isopentenyl diphosphate biosynthesis via DXP pathway
Organism: Dictyoglomus turgidum (strain DSM 6724 / Z-1310)

Class: Isoprenoid biosynthesis

Sub-pathway: isopentenyl diphosphate from 1-deoxy-D-xylulose 5-phosphate
Step 6 of 6: 4-hydroxy-3-methylbut-2-enyl diphosphate reductase, gene ispH (Dtur_1158), UniProt B8E2T7, EC 1.17.7.4
  isopentenyl diphosphate + 2 oxidized [2Fe-2S]-[ferredoxin] + H2O = (2E)-4-hydroxy-3-methylbut-2-enyl diphosphate + 2 reduced [2Fe-2S]-[ferredoxin] + 2 H(+) [RHEA:24488]
  dimethylallyl diphosphate + 2 oxidized [2Fe-2S]-[ferredoxin] + H2O = (2E)-4-hydroxy-3-methylbut-2-enyl diphosphate + 2 reduced [2Fe-2S]-[ferredoxin] + 2 H(+) [RHEA:24825]
  Cofactors: [4Fe-4S] cluster
  Function: Catalyzes the conversion of 1-hydroxy-2-methyl-2-(E)-butenyl 4-diphosphate (HMBPP) into a mixture of isopentenyl diphosphate (IPP) and dimethylallyl diphosphate (DMAPP). Acts in the terminal step of the DOXP/MEP pathway for isoprenoid precursor biosynthesis.
  Evidence for the pathway: by sequence model
